MNXR130449: reaction in the MetaNetX namespace

Reaction: GDP (MNXM1103285) + Kanamycin A phosphate (MNXM164858) = GTP (MNXM1103553) + kanamycin A (MNXM5195)
Not balanced or not checked.
Compounds:
- GDP (MNXM1103285; chebi:58189), C10H12N5O11P2, charge -3, SMILES NC1=NC2=C(N=CN2[C@@H]2O[C@H](COP(=O)([O-])OP(=O)([O-])[O-])[C@@H](O)[C@H]2O)C(=O)N1
- Kanamycin A phosphate (MNXM164858; sabiorkM:26314)
- GTP (MNXM1103553; chebi:37565), C10H12N5O14P3, charge -4, SMILES NC1=NC2=C(N=CN2[C@@H]2O[C@H](COP(=O)([O-])OP(=O)([O-])OP(=O)([O-])[O-])[C@@H](O)[C@H]2O)C(=O)N1
- kanamycin A (MNXM5195; chebi:58214), C18H40N4O11, charge 4, SMILES [NH3+]C[C@H]1O[C@H](O[C@H]2[C@H](O)[C@@H](O[C@H]3O[C@H](CO)[C@@H](O)[C@H]([NH3+])[C@H]3O)[C@H]([NH3+])C[C@@H]2[NH3+])[C@H](O)[C@@H](O)[C@@H]1O
EC numbers: 2.7.1

The same reaction in each source database:
- SABIO-RK 11369: GTP + Kanamycin A = GDP + Kanamycin A phosphate
